Acetyl-CoA biosynthesis in Streptococcus pyogenes serotype M3 (strain SSI-1)

Class: Metabolic intermediate biosynthesis

Sub-pathway: acetyl-CoA from acetate
Step 1 of 2: Acetate kinase, gene ackA (SPs0087), UniProt P0CZ47, EC 2.7.2.1
  acetate + ATP = acetyl phosphate + ADP [RHEA:11352]
  Cofactors: Mg(2+), Mn(2+)
  Location: Cytoplasm
  Evidence for the pathway: by sequence model
